D-Galactose
Organism: Homo sapiens

Receptors in cell-cell communication lists:
1. SLC2A1 (Solute carrier family 2, facilitated glucose transporter member 1): listed by MEBOCOST; metabolite transporter
2. SLC2A10 (Solute carrier family 2, facilitated glucose transporter member 10): listed by MEBOCOST; metabolite transporter
3. SLC2A2 (Solute carrier family 2, facilitated glucose transporter member 2): listed by MEBOCOST; metabolite transporter
4. SLC2A3 (Solute carrier family 2, facilitated glucose transporter member 3): listed by MEBOCOST; metabolite transporter
5. SLC2A8 (Solute carrier family 2, facilitated glucose transporter member 8): listed by MEBOCOST; metabolite transporter